STM_v1_0: Glyoxylate Metabolism
Organism: Salmonella enterica subsp. enterica serovar Typhimurium str. LT2
4 reactions and 7 genes.

1. Glyoxalate carboligase (GLXCL), EC 4.1.1.47
   2 Glyoxylate + H+ -> 2-Hydroxy-3-oxopropanoate + CO2  (cytosol)
   Genes: gcl
   Rhea 10138, 10139; KEGG R00013; MetaNetX MNXR100303

2. Glycerate kinase (GLYCK), EC 2.7.1.31
   ATP + (R)-Glycerate -> 3-Phospho-D-glycerate + ADP + H+  (cytosol)
   Genes: STM2959 or STM2492 or garK or glxK
   Rhea 23518, 23519; KEGG R01514; MetaNetX MNXR100328

3. Glycolate dehydrogenase (NAD) (GLYCLTDx), EC 1.1.1.79, 1.1.1.26, 1.1.1.29
   Glyoxylate + H+ + NADH -> Glycolate + NAD+  (cytosol)
   Genes: yiaE or ycdW
   Rhea 18231, 18230; KEGG R00717; MetaNetX MNXR100331

4. Glycolate dehydrogenase (NADP) (GLYCLTDy), EC 1.1.1.79
   Glyoxylate + H+ + NADPH -> Glycolate + NADP+  (cytosol)
   Genes: yiaE or ycdW
   Rhea 10995, 10994; KEGG R00465; MetaNetX MNXR100332